CBS2 (SGD:S000002605)
GO-CAM causal activity model. Organism: Saccharomyces cerevisiae S288C.

Annotated activities:
- CBS2 acts in positive regulation of mitochondrial translation (input COB) [PMID 3329045]
- CBS2 has translation regulator activity [PMID 3329045]
Other statements:
- CBS2 (located in mitochondrial ribosome) [PMID 15127226]
- CBS2 (located in mitochondrion) [PMID 16823961]